EC 6.1.1.15: proline--tRNA ligase (part 1 of 2)

Other names: proline translase; prolyl-tRNA synthetase
Class: Ligases (EC 6.-.-.-) > Forming carbon-oxygen bonds (EC 6.1.-.-) > Ligases forming aminoacyl-tRNA and related compounds (EC 6.1.1.-)
Reaction catalysed:
- tRNA(Pro) + L-proline + ATP = L-prolyl-tRNA(Pro) + AMP + diphosphate
Rhea reactions: tRNA(Pro) + L-proline + ATP = L-prolyl-tRNA(Pro) + AMP + diphosphate (RHEA:14305)

Swiss-Prot proteins (839 in 824 organisms):
- Acaryochloris marina (strain MBIC 11017): proS (B0C230)
- Acetivibrio thermocellus (strain ATCC 27405 / DSM 1237 / JCM 9322 / NBRC 103400 / NCIMB 10682 / NRRL B-4536 / VPI 7372) (Clostridium thermocellum): proS (A3DJL6)
- Acetoanaerobium sticklandii (strain ATCC 12662 / DSM 519 / JCM 1433 / CCUG 9281 / NCIMB 10654 / HF) (Clostridium sticklandii): proS (Q9L4Q8)
- Acidiphilium cryptum (strain JF-5): proS (A5FX26)
- Acidithiobacillus ferrooxidans (strain ATCC 23270 / DSM 14882 / CIP 104768 / NCIMB 8455) (Ferrobacillus ferrooxidans (strain ATCC 23270)): proS (B7J4Y9)
- Acidithiobacillus ferrooxidans (strain ATCC 53993 / BNL-5-31) (Leptospirillum ferrooxidans (ATCC 53993)): proS (B5EKH7)
- Acidobacterium capsulatum (strain ATCC 51196 / DSM 11244 / BCRC 80197 / JCM 7670 / NBRC 15755 / NCIMB 13165 / 161): proS (C1F3P3)
- Acidothermus cellulolyticus (strain ATCC 43068 / DSM 8971 / 11B): proS (A0LV31)
- Acidovorax ebreus (strain TPSY) (Diaphorobacter sp. (strain TPSY)): proS (B9ME00)
- Acidovorax sp. (strain JS42): proS (A1W4B3)
- Acinetobacter baumannii (strain AB0057): proS (B7I854)
- Acinetobacter baumannii (strain AB307-0294): proS (B7GWV6)
- Acinetobacter baumannii (strain ACICU): proS (B2HY33)
- Acinetobacter baumannii (strain ATCC 17978 / DSM 105126 / CIP 53.77 / LMG 1025 / NCDC KC755 / 5377): proS (A3M8I1)
- Acinetobacter baumannii (strain AYE): proS (B0V4Y6)
- Acinetobacter baumannii (strain SDF): proS (B0VRW9)
- Acinetobacter baylyi (strain ATCC 33305 / BD413 / ADP1): proS (Q6FE23)
- Actinobacillus pleuropneumoniae serotype 3 (strain JL03): proS (B0BT03)
- Actinobacillus pleuropneumoniae serotype 5b (strain L20): proS (A3N3C6)
- Actinobacillus pleuropneumoniae serotype 7 (strain AP76): proS (B3GZ82)
- Actinobacillus succinogenes (strain ATCC 55618 / DSM 22257 / CCUG 43843 / 130Z): proS (A6VKR5)
- Aeromonas hydrophila subsp. hydrophila (strain ATCC 7966 / DSM 30187 / BCRC 13018 / CCUG 14551 / JCM 1027 / KCTC 2358 / NCIMB 9240 / NCTC 8049): proS (A0KPA5)
- Aeromonas salmonicida (strain A449): proS (A4SJ23)
- Aeropyrum pernix (strain ATCC 700893 / DSM 11879 / JCM 9820 / NBRC 100138 / K1): proS (Q9Y9G0)
- Afipia carboxidovorans (strain ATCC 49405 / DSM 1227 / KCTC 32145 / OM5) (Oligotropha carboxidovorans): proS (B6JH58)
- Agathobacter rectalis (strain ATCC 33656 / DSM 3377 / JCM 17463 / KCTC 5835 / VPI 0990) (Eubacterium rectale): proS (C4ZC24)
- Agrobacterium fabrum (strain C58 / ATCC 33970) (Agrobacterium tumefaciens (strain C58)): proS (Q8UFV9)
- Akkermansia muciniphila (strain ATCC BAA-835 / DSM 22959 / JCM 33894 / BCRC 81048 / CCUG 64013 / CIP 107961 / Muc): proS (B2UL92)
- Albidiferax ferrireducens (strain ATCC BAA-621 / DSM 15236 / T118) (Rhodoferax ferrireducens): proS (Q21YZ5)
- Alcanivorax borkumensis (strain ATCC 700651 / DSM 11573 / NCIMB 13689 / SK2): proS (Q0VRL1)
- Aliarcobacter butzleri (strain RM4018) (Arcobacter butzleri): proS (A8ERT9)
- Aliivibrio fischeri (strain ATCC 700601 / ES114) (Vibrio fischeri): proS (Q5E719)
- Aliivibrio fischeri (strain MJ11) (Vibrio fischeri): proS (B5FBD6)
- Aliivibrio salmonicida (strain LFI1238) (Vibrio salmonicida (strain LFI1238)): proS (B6EHZ8)
- Alkalilimnicola ehrlichii (strain ATCC BAA-1101 / DSM 17681 / MLHE-1): proS (Q0AB94)
- Alkaliphilus metalliredigens (strain QYMF): proS (A6TL31)
- Alkaliphilus oremlandii (strain OhILAs) (Clostridium oremlandii (strain OhILAs)): proS (A8MLB3)
- Alteromonas mediterranea (strain DSM 17117 / CIP 110805 / LMG 28347 / Deep ecotype): proS (B4RV73)
- Amoebophilus asiaticus (strain 5a2): proS (B3ER64)
- Anaeromyxobacter dehalogenans (strain 2CP-C): proS1 (Q2IGK6), proS2 (Q2ILX2)
- Anaeromyxobacter dehalogenans (strain ATCC BAA-258 / DSM 21875 / 2CP-1): proS (B8J9M0)
- Anaeromyxobacter sp. (strain Fw109-5): proS (A7H7J7)
- Anaeromyxobacter sp. (strain K): proS (B4UGI0)
- Anaplasma marginale (strain St. Maries): proS (Q5PAZ5)
- Anaplasma phagocytophilum (strain HZ): proS (Q2GK70)
- Aquifex aeolicus (strain VF5): proS (O66690)
- Arabidopsis thaliana (Mouse-ear cress): At3g62120 (Q9M1R2), OVA6 (Q9FYR6)
- Archaeoglobus fulgidus (strain ATCC 49558 / DSM 4304 / JCM 9628 / NBRC 100126 / VC-16): proS (O28664)
- Aromatoleum aromaticum (strain DSM 19018 / LMG 30748 / EbN1) (Azoarcus sp. (strain EbN1)): proS (Q5P7T1)
- Arthrobacter sp. (strain FB24): proS (A0JUT1)
- Aster yellows witches'-broom phytoplasma (strain AYWB): proS (Q2NJ01)
- Azoarcus olearius: proS (A1K976)
- Azobacteroides pseudotrichonymphae genomovar. CFP2: proS (B6YQ92)
- Azorhizobium caulinodans (strain ATCC 43989 / DSM 5975 / JCM 20966 / LMG 6465 / NBRC 14845 / NCIMB 13405 / ORS 571): proS (A8I438)
- Azotobacter vinelandii (strain DJ / ATCC BAA-1303): proS (C1DRG4)
- Bacillus anthracis: proS1 (Q81WL6), proS2 (Q81Z76)
- Bacillus anthracis (strain A0248): proS (C3P5M1)
- Bacillus anthracis (strain CDC 684 / NRRL 3495): proS (C3L7A8)
- Bacillus cereus (strain 03BB102): proS (C1EP43)
- Bacillus cereus (strain AH187): proS (B7HLF2)
- Bacillus cereus (strain AH820): proS (B7JJ97)
- Bacillus cereus (strain ATCC 10987 / NRS 248): proS1 (Q732Q0), proS2 (Q73E50)
- Bacillus cereus (strain ATCC 14579 / DSM 31 / CCUG 7414 / JCM 2152 / NBRC 15305 / NCIMB 9373 / NCTC 2599 / NRRL B-3711): proS1 (Q819Y4), proS2 (Q81IE9)
- Bacillus cereus (strain B4264): proS (B7HDU2)
- Bacillus cereus (strain G9842): proS (B7IUH7)
- Bacillus cereus (strain Q1): proS (B9IVA8)
- Bacillus cereus (strain ZK / E33L): proS1 (Q636K7), proS2 (Q63GI2)
- Bacillus cytotoxicus (strain DSM 22905 / CIP 110041 / 391-98 / NVH 391-98): proS (A7GRE9)
- Bacillus licheniformis (strain ATCC 14580 / DSM 13 / JCM 2505 / CCUG 7422 / NBRC 12200 / NCIMB 9375 / NCTC 10341 / NRRL NRS-1264 / Gibson 46): proS (Q65JJ1)
- Bacillus mycoides (strain KBAB4) (Bacillus weihenstephanensis): proS (A9VT57)
- Bacillus pumilus (strain SAFR-032): proS (A8FDC1)
- Bacillus subtilis (strain 168): proS (O31755)
- Bacillus thuringiensis (strain Al Hakam): proS1 (A0RHJ2), proS2 (A0R9A0)
- Bacillus thuringiensis subsp. konkukian (strain 97-27): proS1 (Q6HEZ6), proS2 (Q6HNZ7)
- Bacillus velezensis (strain DSM 23117 / BGSC 10A6 / LMG 26770 / FZB42) (Bacillus amyloliquefaciens subsp. plantarum): proS (A7Z4S8)
- Bacteroides fragilis (strain ATCC 25285 / DSM 2151 / CCUG 4856 / JCM 11019 / LMG 10263 / NCTC 9343 / Onslow / VPI 2553 / EN-2): proS (Q5LCF0)
- Bacteroides fragilis (strain YCH46): proS (Q64TJ6)
- Bacteroides thetaiotaomicron (strain ATCC 29148 / DSM 2079 / JCM 5827 / CCUG 10774 / NCTC 10582 / VPI-5482 / E50): proS (Q8A988)
- Bartonella bacilliformis (strain ATCC 35685 / KC583 / Herrer 020/F12,63): proS (A1USY3)
- Bartonella henselae (strain ATCC 49882 / DSM 28221 / CCUG 30454 / Houston 1) (Rochalimaea henselae): proS (Q6G3A4)
- Bartonella quintana (strain Toulouse) (Rochalimaea quintana): proS (Q6FZX5)
- Bartonella tribocorum (strain DSM 28219 / CCUG 45778 / CIP 105476 / IBS 506): proS (A9IUL1)
- Baumannia cicadellinicola subsp. Homalodisca coagulata: proS (Q1LSM8)
- Bdellovibrio bacteriovorus (strain ATCC 15356 / DSM 50701 / NCIMB 9529 / HD100): proS (Q6MIW2)
- Beijerinckia indica subsp. indica (strain ATCC 9039 / DSM 1715 / NCIMB 8712): proS (B2IDI9)
- Bifidobacterium adolescentis (strain ATCC 15703 / DSM 20083 / NCTC 11814 / E194a): proS (A1A0K4)
- Bifidobacterium animalis subsp. lactis (strain AD011): proS (B8DTM3)
- Bifidobacterium longum (strain NCC 2705): proS (Q8G3N0)
- Blochmanniella floridana: proS (Q7VRC8)
- Blochmanniella pennsylvanica (strain BPEN): proS (Q493B4)
- Bordetella avium (strain 197N): proS (Q2KVA0)
- Bordetella bronchiseptica (strain ATCC BAA-588 / NCTC 13252 / RB50) (Alcaligenes bronchisepticus): proS (Q7WFN9)
- Bordetella parapertussis (strain 12822 / ATCC BAA-587 / NCTC 13253): proS (Q7W481)
- Bordetella pertussis (strain Tohama I / ATCC BAA-589 / NCTC 13251): proS (Q7VTZ8)
- Bordetella petrii (strain ATCC BAA-461 / DSM 12804 / CCUG 43448 / CIP 107267 / Se-1111R): proS (A9I4I5)
- Borrelia garinii subsp. bavariensis (strain ATCC BAA-2496 / DSM 23469 / PBi) (Borreliella bavariensis): proS (Q661L6)
- Borreliella afzelii (strain PKo) (Borrelia afzelii): proS (Q0SNA5)
- Borreliella burgdorferi (strain ATCC 35210 / DSM 4680 / CIP 102532 / B31) (Borrelia burgdorferi): proS (O51363)
- Borreliella burgdorferi (strain ZS7) (Borrelia burgdorferi): proS (B7J1X2)
- Brachyspira hyodysenteriae (strain ATCC 49526 / WA1): proS (C0QY98)
- Bradyrhizobium diazoefficiens (strain JCM 10833 / BCRC 13528 / IAM 13628 / NBRC 14792 / USDA 110): proS (Q89KM8)
- Bradyrhizobium sp. (strain BTAi1 / ATCC BAA-1182): proS (A5EK68)
- Bradyrhizobium sp. (strain ORS 278): proS (A4YVI0)
- Brevibacillus brevis (strain 47 / JCM 6285 / NBRC 100599): proS (C0ZF57)
- Brucella abortus (strain 2308): proS (Q2YNE3)
- Brucella abortus (strain S19): proS (B2S561)
- Brucella abortus biovar 1 (strain 9-941): proS (Q57DT1)
- Brucella anthropi (strain ATCC 49188 / DSM 6882 / CCUG 24695 / JCM 21032 / LMG 3331 / NBRC 15819 / NCTC 12168 / Alc 37) (Ochrobactrum anthropi): proS (A6X1L5)
- Brucella canis (strain ATCC 23365 / NCTC 10854 / RM-666): proS (A9MAJ9)
- Brucella melitensis biotype 1 (strain ATCC 23456 / CCUG 17765 / NCTC 10094 / 16M): proS (Q8YGL8)
- Brucella melitensis biotype 2 (strain ATCC 23457): proS (C0RIF7)
- Brucella ovis (strain ATCC 25840 / 63/290 / NCTC 10512): proS (A5VQ02)
- Brucella suis (strain ATCC 23445 / NCTC 10510): proS (B0CLE9)
- Brucella suis biovar 1 (strain 1330): proS (Q8G197)
- Buchnera aphidicola subsp. Acyrthosiphon pisum (strain 5A): proS (B8D937)
- Buchnera aphidicola subsp. Acyrthosiphon pisum (strain APS) (Acyrthosiphon pisum symbiotic bacterium): proS (P57333)
- Buchnera aphidicola subsp. Acyrthosiphon pisum (strain Tuc7): proS (B8D7E1)
- Buchnera aphidicola subsp. Baizongia pistaciae (strain Bp): proS (Q89AN7)
- Buchnera aphidicola subsp. Schizaphis graminum (strain Sg): proS (Q8K9S2)
- Burkholderia ambifaria (strain ATCC BAA-244 / DSM 16087 / CCUG 44356 / LMG 19182 / AMMD) (Burkholderia cepacia (strain AMMD)): proS (Q0BIH4)
- Burkholderia ambifaria (strain MC40-6): proS (B1YSV1)
- Burkholderia cenocepacia (strain ATCC BAA-245 / DSM 16553 / LMG 16656 / NCTC 13227 / J2315 / CF5610) (Burkholderia cepacia (strain J2315)): proS (B4E5W6)
- Burkholderia cenocepacia (strain HI2424): proS (A0K4B4)
- Burkholderia lata (strain ATCC 17760 / DSM 23089 / LMG 22485 / NCIMB 9086 / R18194 / 383): proS (Q39JU3)
- Burkholderia mallei (strain ATCC 23344): proS (Q62GV8)
- Burkholderia mallei (strain NCTC 10229): proS (A2S5R3)
- Burkholderia mallei (strain NCTC 10247): proS (A3MR95)
- Burkholderia mallei (strain SAVP1): proS (A1V0N6)
- Burkholderia multivorans (strain ATCC 17616 / 249): proS (A9AI56)
- Burkholderia orbicola (strain AU 1054): proS (Q1BZD6)
- Burkholderia orbicola (strain MC0-3): proS (B1JVA5)
- Burkholderia pseudomallei (strain 1106a): proS (A3NZI6)
- Burkholderia pseudomallei (strain 1710b): proS (Q3JNG4)
- Burkholderia pseudomallei (strain 668): proS (A3NDS2)
- Burkholderia pseudomallei (strain K96243): proS (Q63QM5)
- Burkholderia thailandensis (strain ATCC 700388 / DSM 13276 / CCUG 48851 / CIP 106301 / E264): proS (Q2SZF6)
- Burkholderia vietnamiensis (strain G4 / LMG 22486) (Burkholderia cepacia (strain R1808)): proS (A4JBC2)
- Caldanaerobacter subterraneus subsp. tengcongensis (strain DSM 15242 / JCM 11007 / NBRC 100824 / MB4) (Thermoanaerobacter tengcongensis): proS (Q8R7S9)
- Caldicellulosiruptor bescii (strain ATCC BAA-1888 / DSM 6725 / KCTC 15123 / Z-1320) (Anaerocellum thermophilum): proS (B9MPD7)
- Caldicellulosiruptor saccharolyticus (strain ATCC 43494 / DSM 8903 / Tp8T 6331): proS (A4XHN7)
- Caldivirga maquilingensis (strain ATCC 700844 / DSM 13496 / JCM 10307 / IC-167): proS (A8MC04)
- Campylobacter concisus (strain 13826): proS (A7ZD35)
- Campylobacter curvus (strain 525.92): proS (A7GYU6)
- Campylobacter fetus subsp. fetus (strain 82-40): proS (A0RNT1)
- Campylobacter hominis (strain ATCC BAA-381 / DSM 21671 / CCUG 45161 / LMG 19568 / NCTC 13146 / CH001A): proS (A7I1R8)
- Campylobacter jejuni (strain RM1221): proS (Q5HVM3)
- Campylobacter jejuni subsp. doylei (strain ATCC BAA-1458 / RM4099 / 269.97): proS (A7H4J9)
- Campylobacter jejuni subsp. jejuni serotype O:2 (strain ATCC 700819 / NCTC 11168): proS (Q9PHX1)
- Campylobacter jejuni subsp. jejuni serotype O:23/36 (strain 81-176): proS (A1VYQ2)
- Campylobacter jejuni subsp. jejuni serotype O:6 (strain 81116 / NCTC 11828): proS (A8FKW6)
- Campylobacter lari (strain RM2100 / D67 / ATCC BAA-1060): proS (B9KGB1)
- Candida albicans (Yeast): PRS (P78600)
- Carboxydothermus hydrogenoformans (strain ATCC BAA-161 / DSM 6008 / Z-2901): proS (Q3AB89)
- Caulobacter sp. (strain K31): proS (B0SZ28)
- Caulobacter vibrioides (strain ATCC 19089 / CIP 103742 / CB 15) (Caulobacter crescentus): proS (Q9A6Z5)
- Caulobacter vibrioides (strain NA1000 / CB15N) (Caulobacter crescentus): proS (B8GWT1)
- Cenarchaeum symbiosum (strain A): proS (A0RUI8)
- Cereibacter sphaeroides (strain ATCC 17023 / DSM 158 / JCM 6121 / CCUG 31486 / LMG 2827 / NBRC 12203 / NCIMB 8253 / ATH 2.4.1.) (Rhodobacter sphaeroides): proS (Q3IZS9)
- Cereibacter sphaeroides (strain ATCC 17025 / ATH 2.4.3) (Rhodobacter sphaeroides): proS (A4WPJ3)
- Cereibacter sphaeroides (strain ATCC 17029 / ATH 2.4.9) (Rhodobacter sphaeroides): proS (A3PMH0)
- Cereibacter sphaeroides (strain KD131 / KCTC 12085) (Rhodobacter sphaeroides): proS (B9KLX3)
- Chelativorans sp. (strain BNC1): proS (Q11JI8)
- Chlamydia abortus (strain DSM 27085 / S26/3) (Chlamydophila abortus): proS (Q5L6M5)
- Chlamydia caviae (strain ATCC VR-813 / DSM 19441 / 03DC25 / GPIC) (Chlamydophila caviae): proS (Q824A9)
- Chlamydia felis (strain Fe/C-56) (Chlamydophila felis): proS (Q253K4)
- Chlamydia muridarum (strain MoPn / Nigg): proS (Q9PK01)
- Chlamydia pneumoniae (Chlamydophila pneumoniae): proS (Q9Z851)
- Chlamydia trachomatis serovar A (strain ATCC VR-571B / DSM 19440 / HAR-13): proS (Q3KLW0)
- Chlamydia trachomatis serovar D (strain ATCC VR-885 / DSM 19411 / UW-3/Cx): proS (P36431)
- Chlamydia trachomatis serovar L2 (strain ATCC VR-902B / DSM 19102 / 434/Bu): proS (B0B7W3)
- Chlamydia trachomatis serovar L2b (strain UCH-1/proctitis): proS (B0BC28)
- Chlorobaculum parvum (strain DSM 263 / NCIMB 8327) (Chlorobium vibrioforme subsp. thiosulfatophilum): proS (B3QPX3)
- Chlorobaculum tepidum (strain ATCC 49652 / DSM 12025 / NBRC 103806 / TLS) (Chlorobium tepidum): proS (Q8KCD1)
- Chlorobium chlorochromatii (strain CaD3): proS (Q3ASP3)
- Chlorobium limicola (strain DSM 245 / NBRC 103803 / 6330): proS (B3EE36)
- Chlorobium luteolum (strain DSM 273 / BCRC 81028 / 2530) (Pelodictyon luteolum): proS (Q3B2T0)
- Chlorobium phaeobacteroides (strain BS1): proS (B3EP23)
- Chlorobium phaeobacteroides (strain DSM 266 / SMG 266 / 2430): proS (A1BHL6)
- Chlorobium phaeovibrioides (strain DSM 265 / 1930) (Prosthecochloris vibrioformis (strain DSM 265)): proS (A4SFS0)
- Chloroflexus aggregans (strain MD-66 / DSM 9485): proS (B8G3V5)
- Chloroflexus aurantiacus (strain ATCC 29364 / DSM 637 / Y-400-fl): proS (B9LC55)
- Chloroflexus aurantiacus (strain ATCC 29366 / DSM 635 / J-10-fl): proS (A9W9Q2)
- Chloroherpeton thalassium (strain ATCC 35110 / GB-78): proS (B3QYP1)
- Christiangramia forsetii (strain DSM 17595 / CGMCC 1.15422 / KT0803) (Gramella forsetii): proS (A0M4Z3)
- Chromobacterium violaceum (strain ATCC 12472 / DSM 30191 / JCM 1249 / CCUG 213 / NBRC 12614 / NCIMB 9131 / NCTC 9757 / MK): proS (Q7P0J3)
- Chromohalobacter israelensis (strain ATCC BAA-138 / DSM 3043 / CIP 106854 / NCIMB 13768 / 1H11) (Chromohalobacter salexigens): proS (Q1QVL8)
- Citrifermentans bemidjiense (strain ATCC BAA-1014 / DSM 16622 / JCM 12645 / Bem) (Geobacter bemidjiensis): proS (B5EIT9)
- Citrobacter koseri (strain ATCC BAA-895 / CDC 4225-83 / SGSC4696): proS (A8AL94)
- Clavibacter michiganensis subsp. michiganensis (strain NCPPB 382): proS (A5CSZ7)
- Clavibacter sepedonicus (Clavibacter michiganensis subsp. sepedonicus): proS (B0RDZ1)
- Clostridioides difficile (strain 630) (Peptoclostridium difficile): proS1 (Q18CD2), proS2 (Q18CD7)
- Clostridium acetobutylicum (strain ATCC 824 / DSM 792 / JCM 1419 / IAM 19013 / LMG 5710 / NBRC 13948 / NRRL B-527 / VKM B-1787 / 2291 / W): proS (Q97ED5)
- Clostridium beijerinckii (strain ATCC 51743 / NCIMB 8052) (Clostridium acetobutylicum): proS (A6LPP0)
- Clostridium botulinum (strain 657 / Type Ba4): proS (C3KUV8)
- Clostridium botulinum (strain ATCC 19397 / Type A): proS (A7FYU0)
- Clostridium botulinum (strain Alaska E43 / Type E3): proS (B2UY89)
- Clostridium botulinum (strain Eklund 17B / Type B): proS (B2TIF5)
- Clostridium botulinum (strain Hall / ATCC 3502 / NCTC 13319 / Type A): proS (A5I768)
- Clostridium botulinum (strain Kyoto / Type A2): proS (C1FM10)
- Clostridium botulinum (strain Langeland / NCTC 10281 / Type F): proS (A7GIT0)
- Clostridium botulinum (strain Loch Maree / Type A3): proS (B1L224)
- Clostridium botulinum (strain Okra / Type B1): proS (B1IFI2)
- Clostridium novyi (strain NT): proS (A0Q2I3)
- Clostridium perfringens (strain 13 / Type A): proS (Q8XHQ4)
- Clostridium perfringens (strain ATCC 13124 / DSM 756 / JCM 1290 / NCIMB 6125 / NCTC 8237 / Type A): proS (Q0TMM3)
- Clostridium perfringens (strain SM101 / Type A): proS (Q0SQC0)
- Clostridium tetani (strain Massachusetts / E88): proS (Q890M2)
- Colwellia psychrerythraea (strain 34H / ATCC BAA-681) (Vibrio psychroerythus): proS (Q47Z50)
- Coprothermobacter proteolyticus (strain ATCC 35245 / DSM 5265 / OCM 4 / BT): proS (B5Y8J7)
- Corynebacterium aurimucosum (strain ATCC 700975 / DSM 44827 / CIP 107346 / CN-1) (Corynebacterium nigricans): proS (C3PH25)
- Corynebacterium diphtheriae (strain ATCC 700971 / NCTC 13129 / Biotype gravis): proS (Q6NGM7)
- Corynebacterium efficiens (strain DSM 44549 / YS-314 / AJ 12310 / JCM 11189 / NBRC 100395): proS (Q8FP97)
- Corynebacterium glutamicum (strain ATCC 13032 / DSM 20300 / JCM 1318 / BCRC 11384 / CCUG 27702 / LMG 3730 / NBRC 12168 / NCIMB 10025 / NRRL B-2784 / 534): proS (Q8NP31)
- Corynebacterium glutamicum (strain R): proS (A4QF01)
- Corynebacterium jeikeium (strain K411): proS (Q4JV46)
- Corynebacterium urealyticum (strain ATCC 43042 / DSM 7109): proS (B1VGB6)
- Coxiella burnetii (strain Dugway 5J108-111): proS (A9KGU5)
- Coxiella burnetii (strain RSA 331 / Henzerling II): proS (A9N9Z2)
- Coxiella burnetii (strain RSA 493 / Nine Mile phase I): proS (Q83F67)
- Cricetulus griseus (Chinese hamster) (Cricetulus barabensis griseus): EPRS1 (Q7SIA2)
- Cronobacter sakazakii (strain ATCC BAA-894) (Enterobacter sakazakii): proS (A7MI22)
- Cupriavidus metallidurans (strain ATCC 43123 / DSM 2839 / NBRC 102507 / CH34) (Ralstonia metallidurans): proS (Q1LIQ4)
- Cupriavidus necator (strain ATCC 17699 / DSM 428 / KCTC 22496 / NCIMB 10442 / H16 / Stanier 337) (Ralstonia eutropha): proS (Q0K6Q0)
- Cupriavidus pinatubonensis (strain JMP 134 / LMG 1197) (Cupriavidus necator (strain JMP 134)): proS (Q46X21)
- Cupriavidus taiwanensis (strain DSM 17343 / BCRC 17206 / CCUG 44338 / CIP 107171 / LMG 19424 / R1) (Ralstonia taiwanensis (strain LMG 19424)): proS (B3R894)
- Cutibacterium acnes (strain DSM 16379 / KPA171202) (Propionibacterium acnes): proS (Q6A7L9)
- Cyanothece sp. (strain PCC 7425 / ATCC 29141): proS (B8HNJ7)
- Cytophaga hutchinsonii (strain ATCC 33406 / DSM 1761 / CIP 103989 / NBRC 15051 / NCIMB 9469 / D465): proS (Q11Q45)
- Dechloromonas aromatica (strain RCB): proS (Q47ID0)
- Dehalococcoides mccartyi (strain ATCC BAA-2100 / JCM 16839 / KCTC 5957 / BAV1): proS (A5FS84)
- Dehalococcoides mccartyi (strain ATCC BAA-2266 / KCTC 15142 / 195) (Dehalococcoides ethenogenes (strain 195)): proS (Q3Z9I5)
- Dehalococcoides mccartyi (strain CBDB1): proS (Q3ZZD0)
- Deinococcus geothermalis (strain DSM 11300 / CIP 105573 / AG-3a): proS (Q1J0W2)
- Deinococcus radiodurans (strain ATCC 13939 / DSM 20539 / JCM 16871 / CCUG 27074 / LMG 4051 / NBRC 15346 / NCIMB 9279 / VKM B-1422 / R1): proS (Q9RUW4)
- Delftia acidovorans (strain DSM 14801 / SPH-1): proS (A9BP65)
- Desulfitobacterium hafniense (strain DSM 10664 / DCB-2): proS (B8FR28)
- Desulfitobacterium hafniense (strain Y51): proS (Q24UG7)
- Desulforamulus reducens (strain ATCC BAA-1160 / DSM 100696 / MI-1) (Desulfotomaculum reducens): proS (A4J5Y2)
- Desulforudis audaxviator (strain MP104C): proS (B1I2J1)
- Desulfotalea psychrophila (strain LSv54 / DSM 12343): proS (Q6AP31)
- Desulfovibrio desulfuricans (strain ATCC 27774 / DSM 6949 / MB): proS (B8IZD1)
- Dichelobacter nodosus (strain VCS1703A): proS (A5EXK9)
- Dinoroseobacter shibae (strain DSM 16493 / NCIMB 14021 / DFL 12): proS (A8LQU6)
- Drosophila melanogaster (Fruit fly): GluProRS (P28668)
- Ectopseudomonas mendocina (strain ymp) (Pseudomonas mendocina): proS (A4XRQ7)
- Edwardsiella ictaluri (strain 93-146): proS (C5B780)
- Ehrlichia canis (strain Jake): proS (Q3YSD4)
- Ehrlichia chaffeensis (strain ATCC CRL-10679 / Arkansas): proS (Q2GG92)
- Ehrlichia ruminantium (strain Gardel): proS (Q5FHL5)
- Ehrlichia ruminantium (strain Welgevonden): proS (Q5HBI6)
- Ehrlichia sennetsu (strain ATCC VR-367 / Miyayama) (Neorickettsia sennetsu): proS (Q2GE40)
- Elusimicrobium minutum (strain Pei191): proS (B2KCB2)
- Encephalitozoon cuniculi (strain GB-M1) (Microsporidian parasite): ECU02_1360 (Q8SSD7)
- Endomicrobium trichonymphae: proS (B1H063)
- Enterobacter sp. (strain 638): proS (A4W6T9)
- Enterococcus faecalis (strain ATCC 700802 / V583): proS (Q831W7)
- Erwinia tasmaniensis (strain DSM 17950 / CFBP 7177 / CIP 109463 / NCPPB 4357 / Et1/99): proS (B2VDZ9)
- Erythrobacter litoralis (strain HTCC2594): proS (Q2NAH8)
- Escherichia coli (strain 55989 / EAEC): proS (B7LHA4)
- Escherichia coli (strain ATCC 8739 / DSM 1576 / NBRC 3972 / NCIMB 8545 / WDCM 00012 / Crooks): proS (B1IQE6)
- Escherichia coli (strain K12 / DH10B): proS (B1XD64)
- Escherichia coli (strain K12 / MC4100 / BW2952): proS (C4ZRT7)
- Escherichia coli (strain K12): proS (P16659)
- Escherichia coli (strain SE11): proS (B6HZR3)
- Escherichia coli (strain SMS-3-5 / SECEC): proS (B1LGZ7)
- Escherichia coli (strain UTI89 / UPEC): proS (Q1RFZ4)
- Escherichia coli O127:H6 (strain E2348/69 / EPEC): proS (B7UJ96)
- Escherichia coli O139:H28 (strain E24377A / ETEC): proS (A7ZHT6)
- Escherichia coli O157:H7: proS (Q8X8W2)
- Escherichia coli O157:H7 (strain EC4115 / EHEC): proS (B5Z0H4)
- Escherichia coli O17:K52:H18 (strain UMN026 / ExPEC): proS (B7N862)
- Escherichia coli O1:K1 / APEC: proS (A1A7N8)
- Escherichia coli O45:K1 (strain S88 / ExPEC): proS (B7MBH6)
- Escherichia coli O6:H1 (strain CFT073 / ATCC 700928 / UPEC): proS (Q8FKZ4)
- Escherichia coli O6:K15:H31 (strain 536 / UPEC): proS (Q0TLD7)
- Escherichia coli O7:K1 (strain IAI39 / ExPEC): proS (B7NKX8)
- Escherichia coli O8 (strain IAI1): proS (B7M1Z9)
- Escherichia coli O81 (strain ED1a): proS (B7MP55)
- Escherichia coli O9:H4 (strain HS): proS (A7ZWE2)
- Escherichia fergusonii (strain ATCC 35469 / DSM 13698 / CCUG 18766 / IAM 14443 / JCM 21226 / LMG 7866 / NBRC 102419 / NCTC 12128 / CDC 0568-73): proS (B7LW79)
- Exiguobacterium artemiae (strain DSM 17290 / CCUG 55495 / CIP 109462 / JCM 13490 / 255-15) (Exiguobacterium sibiricum): proS (B1YI68)
- Fervidobacterium nodosum (strain ATCC 35602 / DSM 5306 / Rt17-B1): proS (A7HKV2)
- Finegoldia magna (strain ATCC 29328 / DSM 20472 / WAL 2508) (Peptostreptococcus magnus): proS (B0RZJ0)
- Flavobacterium johnsoniae (strain ATCC 17061 / DSM 2064 / JCM 8514 / BCRC 14874 / CCUG 350202 / NBRC 14942 / NCIMB 11054 / UW101) (Cytophaga johnsonae): proS (A5FA31)
- Flavobacterium psychrophilum (strain ATCC 49511 / DSM 21280 / CIP 103535 / JIP02/86): proS (A6GZF3)
- Francisella philomiragia subsp. philomiragia (strain ATCC 25017 / CCUG 19701 / FSC 153 / O#319-036): proS (B0TXX4)
- Francisella tularensis subsp. holarctica (strain FTNF002-00 / FTA): proS (A7NB07)
- Francisella tularensis subsp. holarctica (strain LVS): proS (Q2A4E9)
- Francisella tularensis subsp. holarctica (strain OSU18): proS (Q0BMT1)
- Francisella tularensis subsp. mediasiatica (strain FSC147): proS (B2SFQ6)
- Francisella tularensis subsp. novicida (strain ATCC 15482 / CCUG 33449 / U112): proS (A0Q7N3)
- Francisella tularensis subsp. tularensis (strain FSC 198): proS (Q14GJ0)
- Francisella tularensis subsp. tularensis (strain SCHU S4 / Schu 4): proS (Q5NF37)
- Francisella tularensis subsp. tularensis (strain WY96-3418): proS (A4IWT9)
- Frankia alni (strain DSM 45986 / CECT 9034 / ACN14a): proS (Q0RBM4)
- Frankia casuarinae (strain DSM 45818 / CECT 9043 / HFP020203 / CcI3): proS (Q2J529)
- Fusobacterium nucleatum subsp. nucleatum (strain ATCC 25586 / DSM 15643 / BCRC 10681 / CIP 101130 / JCM 8532 / KCTC 2640 / LMG 13131 / VPI 4355): proS (Q8RIE2)
- Geobacillus kaustophilus (strain HTA426): proS (Q5L0J4)
- Geobacillus sp. (strain WCH70): proS (C5D9C3)
- Geobacillus thermodenitrificans (strain NG80-2): proS (A4IMD1)
- Geobacter metallireducens (strain ATCC 53774 / DSM 7210 / GS-15): proS (Q39VY6)
- Geobacter sp. (strain M21): proS (C6E496)
- Geobacter sulfurreducens (strain ATCC 51573 / DSM 12127 / PCA): proS (Q74D59)
- Geotalea daltonii (strain DSM 22248 / JCM 15807 / FRC-32) (Geobacter daltonii): proS (B9LZK1)
- Glaesserella parasuis serovar 5 (strain SH0165) (Haemophilus parasuis): proS (B8F7C2)
- Gloeobacter violaceus (strain ATCC 29082 / PCC 7421): proS (Q7NHL0)
- Gloeothece citriformis (strain PCC 7424) (Cyanothece sp. (strain PCC 7424)): proS (B7K9K1)
- Gluconobacter oxydans (strain 621H) (Gluconobacter suboxydans): proS (Q5FUU9)
- Granulibacter bethesdensis (strain ATCC BAA-1260 / CGDNIH1): proS (Q0BSM0)
- Haemophilus ducreyi (strain 35000HP / ATCC 700724): proS (Q7VKI5)
- Haemophilus influenzae (strain 86-028NP): proS (Q4QMG5)
- Haemophilus influenzae (strain ATCC 51907 / DSM 11121 / KW20 / Rd): proS (P43830)
- Haemophilus influenzae (strain PittEE): proS (A5UDZ4)
- Haemophilus influenzae (strain PittGG): proS (A5UHN3)
- Hahella chejuensis (strain KCTC 2396): proS (Q2SD07)
- Halalkalibacterium halodurans (strain ATCC BAA-125 / DSM 18197 / FERM 7344 / JCM 9153 / C-125) (Bacillus halodurans): proS (Q9KA71)
- Haloarcula marismortui (strain ATCC 43049 / DSM 3752 / JCM 8966 / VKM B-1809) (Halobacterium marismortui): proS (Q5V5H0)
- Halobacterium salinarum (strain ATCC 29341 / DSM 671 / R1): proS (B0R3A3)
- Halobacterium salinarum (strain ATCC 700922 / JCM 11081 / NRC-1) (Halobacterium halobium): proS (Q9HS52)
- Haloquadratum walsbyi (strain DSM 16790 / HBSQ001): proS (Q18JG3)
- Halorhodospira halophila (strain DSM 244 / SL1) (Ectothiorhodospira halophila (strain DSM 244 / SL1)): proS (A1WUX1)
- Halorubrum lacusprofundi (strain ATCC 49239 / DSM 5036 / JCM 8891 / ACAM 34): proS (B9LUM0)
- Halothermothrix orenii (strain H 168 / OCM 544 / DSM 9562): proS (B8CW65)
- Hamiltonella defensa subsp. Acyrthosiphon pisum (strain 5AT): proS (C4K3K4)
- Helicobacter acinonychis (strain Sheeba): proS (Q17W62)
- Helicobacter hepaticus (strain ATCC 51449 / 3B1): proS (Q7VFF0)
- Helicobacter pylori (strain ATCC 700392 / 26695) (Campylobacter pylori): proS (P56124)
- Helicobacter pylori (strain DSM 105292 / G27): proS (B5ZA05)
- Helicobacter pylori (strain HPAG1): proS (Q1CUR4)
- Helicobacter pylori (strain J99 / ATCC 700824) (Campylobacter pylori J99): proS (Q9ZMJ6)
- Helicobacter pylori (strain P12): proS (B6JKG9)
- Helicobacter pylori (strain Shi470): proS (B2US70)
- Heliobacterium modesticaldum (strain ATCC 51547 / Ice1): proS (B0THP0)
- Herminiimonas arsenicoxydans: proS (A4G8R0)
- Herpetosiphon aurantiacus (strain ATCC 23779 / DSM 785 / 114-95): proS (A9B562)
- Histophilus somni (strain 129Pt) (Haemophilus somnus): proS (Q0I4S8)
- Histophilus somni (strain 2336) (Haemophilus somnus): proS (B0UWK9)
- Homo sapiens (Human): EPRS1 (P07814), PARS2 (Q7L3T8)
- Hydrogenobaculum sp. (strain Y04AAS1): proS (B4U8B2)
- Hydrogenovibrio crunogenus (strain DSM 25203 / XCL-2) (Thiomicrospira crunogena): proS (Q31GQ3)
- Hyphomonas neptunium (strain ATCC 15444): proS (Q0C1C5)
- Idiomarina loihiensis (strain ATCC BAA-735 / DSM 15497 / L2-TR): proS (Q5QW31)
- Ignicoccus hospitalis (strain KIN4/I / DSM 18386 / JCM 14125): proS (A8A9E3)
- Jannaschia sp. (strain CCS1): proS (Q28TI5)
- Janthinobacterium sp. (strain Marseille) (Minibacterium massiliensis): proS (A6T2D1)
- Kineococcus radiotolerans (strain ATCC BAA-149 / DSM 14245 / SRS30216): proS (A6W7Y5)
- Klebsiella pneumoniae subsp. pneumoniae (strain ATCC 700721 / MGH 78578): proS (A6T4Z7)
- Klebsiella variicola (strain 342) (Klebsiella pneumoniae): proS (B5Y1H7)
- Kocuria rhizophila (strain ATCC 9341 / DSM 348 / NBRC 103217 / DC2201): proS (B2GKS1)
- Koribacter versatilis (strain Ellin345): proS (Q1IST4)
- Kosmotoga olearia (strain ATCC BAA-1733 / DSM 21960 / TBF 19.5.1): proS (C5CFP9)
- Lachnoclostridium phytofermentans (strain ATCC 700394 / DSM 18823 / ISDg) (Clostridium phytofermentans): proS (A9KL35)
- Lachnospira eligens (strain ATCC 27750 / DSM 3376 / VPI C15-48 / C15-B4) (Eubacterium eligens): proS (C4Z1D7)
- Lacticaseibacillus paracasei (strain ATCC 334 / BCRC 17002 / CCUG 31169 / CIP 107868 / KCTC 3260 / NRRL B-441) (Lactobacillus paracasei): proS (Q038L9)
- Lactiplantibacillus plantarum (strain ATCC BAA-793 / NCIMB 8826 / WCFS1) (Lactobacillus plantarum): proS (Q88VK1)
- Lactobacillus acidophilus (strain ATCC 700396 / NCK56 / N2 / NCFM): proS (Q5FJN0)
- Lactobacillus delbrueckii subsp. bulgaricus (strain ATCC 11842 / DSM 20081 / BCRC 10696 / JCM 1002 / NBRC 13953 / NCIMB 11778 / NCTC 12712 / WDCM 00102 / Lb 14): proS (Q1G9P3)
- Lactobacillus delbrueckii subsp. bulgaricus (strain ATCC BAA-365 / Lb-18): proS (Q049U9)
- Lactobacillus gasseri (strain ATCC 33323 / DSM 20243 / BCRC 14619 / CIP 102991 / JCM 1131 / KCTC 3163 / NCIMB 11718 / NCTC 13722 / AM63): proS (Q044C3)
- Lactobacillus helveticus (strain DPC 4571): proS (A8YVR3)
- Lactobacillus johnsonii (strain CNCM I-12250 / La1 / NCC 533): proS (Q74IS2)
- Lactococcus lactis subsp. cremoris (strain MG1363): proS (A2RNT2)
- Lactococcus lactis subsp. cremoris (strain SK11): proS (Q02VZ7)
- Lactococcus lactis subsp. lactis (strain IL1403) (Streptococcus lactis): proS (Q9CDT4)
- Latilactobacillus sakei subsp. sakei (strain 23K) (Lactobacillus sakei subsp. sakei): proS (Q38W72)
- Lawsonia intracellularis (strain PHE/MN1-00): proS (Q1MRD0)
- Legionella pneumophila (strain Corby): proS (A5IGL5)
- Legionella pneumophila (strain Lens): proS (Q5WYK5)
- Legionella pneumophila (strain Paris): proS (Q5X756)
- Legionella pneumophila subsp. pneumophila (strain Philadelphia 1 / ATCC 33152 / DSM 7513): proS (Q5ZXN7)
- Leifsonia xyli subsp. xyli (strain CTCB07): proS (Q6AEX8)
- Leptospira biflexa serovar Patoc (strain Patoc 1 / ATCC 23582 / Paris): proS (B0SM58)
- Leptospira biflexa serovar Patoc (strain Patoc 1 / Ames): proS (B0SDM9)
- Leptospira borgpetersenii serovar Hardjo-bovis (strain JB197): proS (Q04U64)
- Leptospira borgpetersenii serovar Hardjo-bovis (strain L550): proS (Q053M7)
- Leptospira interrogans serogroup Icterohaemorrhagiae serovar Lai (strain 56601): proS (Q8F148)
- Leptospira interrogans serogroup Icterohaemorrhagiae serovar copenhageni (strain Fiocruz L1-130): proS (Q72U06)
- Leptothrix cholodnii (strain ATCC 51168 / LMG 8142 / SP-6) (Leptothrix discophora (strain SP-6)): proS (B1XYW5)
- Leuconostoc citreum (strain KM20): proS (B1MY62)
- Leuconostoc mesenteroides subsp. mesenteroides (strain ATCC 8293 / DSM 20343 / BCRC 11652 / CCM 1803 / JCM 6124 / NCDO 523 / NBRC 100496 / NCIMB 8023 / NCTC 12954 / NRRL B-1118 / 37Y): proS (Q03YC4)
- Levilactobacillus brevis (strain ATCC 367 / BCRC 12310 / CIP 105137 / JCM 1170 / LMG 11437 / NCIMB 947 / NCTC 947) (Lactobacillus brevis): proS (Q03QS8)
- Ligilactobacillus salivarius (strain UCC118) (Lactobacillus salivarius): proS (Q1WUG0)
- Limosilactobacillus fermentum (strain NBRC 3956 / LMG 18251) (Lactobacillus fermentum): proS (B2GBM5)
- Limosilactobacillus reuteri (strain DSM 20016) (Lactobacillus reuteri): proS (A5VJD4)
- Limosilactobacillus reuteri subsp. reuteri (strain JCM 1112) (Lactobacillus reuteri): proS (B2G6V0)
- Listeria innocua serovar 6a (strain ATCC BAA-680 / CLIP 11262): proS (Q92C35)
- Listeria monocytogenes serotype 4a (strain HCC23): proS (B8DG08)
- Listeria monocytogenes serotype 4b (strain CLIP80459): proS (C1L2M5)
- Listeria monocytogenes serotype 4b (strain F2365): proS (Q720A3)
- Listeria monocytogenes serovar 1/2a (strain ATCC BAA-679 / EGD-e): proS (Q8Y7G2)
- Listeria welshimeri serovar 6b (strain ATCC 35897 / DSM 20650 / CCUG 15529 / CIP 8149 / NCTC 11857 / SLCC 5334 / V8): proS (A0AIC0)
- Lysinibacillus sphaericus (strain C3-41): proS (B1HQZ9)
- Macrococcoides caseolyticum (strain JCSC5402) (Macrococcus caseolyticus): proS (B9EBE4)
- Magnetococcus marinus (strain ATCC BAA-1437 / JCM 17883 / MC-1): proS (A0L8I2)
- Malacoplasma penetrans (strain HF-2) (Mycoplasma penetrans): proS (Q8EUW7)
- Mannheimia succiniciproducens (strain KCTC 0769BP / MBEL55E): proS (Q65QU0)
- Maricaulis maris (strain MCS10) (Caulobacter maris): proS (Q0APX0)
- Maridesulfovibrio salexigens (strain ATCC 14822 / DSM 2638 / NCIMB 8403 / VKM B-1763) (Desulfovibrio salexigens): proS (C6BYX7)
- Marinobacter nauticus (strain ATCC 700491 / DSM 11845 / VT8) (Marinobacter aquaeolei): proS (A1U1F0)
- Marinomonas sp. (strain MWYL1): proS (A6VXT1)
